MNXR185445: cysteinylglycine-S-conjugate dipeptidase

Reaction: (Z)-1-(L-cysteinylglycin-S-yl)-N-hydroxy-omega-(methylsulfanyl)butan-1-imine + H2O = glycine + S-(4-Methylthiobutylthiohydroximoyl)-L-cysteine
Mass and charge balanced.
Compounds:
- (Z)-1-(L-cysteinylglycin-S-yl)-N-hydroxy-omega-(methylsulfanyl)butan-1-imine (MNXM1363465; metacycM:CPD-12391), C10H19N3O4S2, charge 0, SMILES CSCCC/C(=N/O)SC[C@H]([NH3+])C(=O)NCC(=O)[O-]
- H2O (WATER; mnx:WATER), H2O, charge 0, SMILES [H]O[H]
- glycine (MNXM29; chebi:57305), C2H5NO2, charge 0, SMILES [NH3+]CC(=O)[O-]
- S-(4-Methylthiobutylthiohydroximoyl)-L-cysteine (MNXM5923; chebi:80983), C8H16N2O3S2, charge 0, SMILES CSCCC/C(=N/O)SC[C@H](N)C(=O)O
EC numbers: 3.4.13.23 (cysteinylglycine-S-conjugate dipeptidase)

The same reaction in each source database:
- MetaCyc RXN-19589: (Z)-1-(L-cysteinylglycin-S-yl)-N-hydroxy-omega-(methylsulfanyl)butan-1-imine + H2O => (Z)-1-(L-cystein-S-yl)-N-hydroxy-omega-(methylsulfanyl)butan-1-imine + glycine
- ModelSEED rxn43940: H2O + 4-methylthiobutylhydroximoyl-cysteinylglycine = Glycine + S-(4-methylthiobutylhydroximoyl)-L-cysteine
